Organism: Rhizobium rhizogenes (strain K84 / ATCC BAA-868) (Agrobacterium radiobacter)

Sub-pathway: chorismate from D-erythrose 4-phosphate and phosphoenolpyruvate
Step 2 of 7: 3-dehydroquinate synthase, gene aroB (Arad_4234), UniProt B9JBT6, EC 4.2.3.4
  7-phospho-2-dehydro-3-deoxy-D-arabino-heptonate = 3-dehydroquinate + phosphate [RHEA:21968]
  Cofactors: Co(2+), Zn(2+), NAD(+)
  Location: Cytoplasm
  Function: Catalyzes the conversion of 3-deoxy-D-arabino-heptulosonate 7-phosphate (DAHP) to dehydroquinate (DHQ).
  Evidence for the pathway: by sequence model
Step 4 of 7: Shikimate dehydrogenase (NADP(+)), gene aroE (Arad_0002), UniProt B9JG24, EC 1.1.1.25
  shikimate + NADP(+) = 3-dehydroshikimate + NADPH + H(+) [RHEA:17737]
  Evidence for the pathway: by sequence model

Pathway: chorismate biosynthesis (metabolic intermediate biosynthesis) in Rhizobium rhizogenes (strain K84 / ATCC BAA-868) (Agrobacterium radiobacter).
